EC 2.3.1.41: beta-ketoacyl-[acyl-carrier-protein] synthase I (BRENDA) (part 1 of 4)
BRENDA pathways: cis-vaccenate biosynthesis; lipid metabolism; palmitate biosynthesis
MetaCyc pathways: (5Z)-dodecenoate biosynthesis I; (5Z)-dodecenoate biosynthesis II; 8-amino-7-oxononanoate biosynthesis I; cis-vaccenate biosynthesis; fatty acid biosynthesis initiation (mitochondria); fatty acid elongation -- saturated; gondoate biosynthesis (anaerobic); mupirocin biosynthesis; mycolate biosynthesis; octanoyl-[acyl-carrier protein] biosynthesis (mitochondria, yeast); oleate biosynthesis IV (anaerobic); palmitate biosynthesis II (type II fatty acid synthase); palmitate biosynthesis III; palmitoleate biosynthesis I (from (5Z)-dodec-5-enoate); stearate biosynthesis II (bacteria and plants); stearate biosynthesis IV; streptorubin B biosynthesis; superpathway of fatty acid biosynthesis initiation; tetradecanoate biosynthesis (mitochondria)
KEGG pathways: Fatty acid biosynthesis

Protein in Escherichia coli: studied in [Vagelos 1973, Prescott 1972, Toomey 1966, Alberts 1969, Alberts 1972, D'Agnolo 1975a, Khandekar 2001, Dawe 2003, von Wettstein-Knowles 2006, Borgaro 2011]; synthases I and II; K12 strains UC1, WN1 is a fabF-mutant lacking synthase II, and various mutants, overview [Garwin 1980]; B; synthases I and II [D'Agnolo 1975b]; synthase III, gene fabH [Verwoert 1995, Choi 2000]; synthases I, II, and III [Price 2001]; synthase I [McGuire 2001]; fabB (P0A953) [Kursula 2005, Milligan 2019]; gene fabB [Feng 2009]; E2QPI4 [Lee 2011, Sabbagh 2015]
Reaction and mechanism in Escherichia coli: an acyl-[acyl-carrier protein] + a malonyl-[acyl-carrier protein] = a 3-oxoacyl-[acyl-carrier protein] + CO2 + an [acyl-carrier protein] (mechanism) [Vagelos 1973, Prescott 1972]; an acyl-[acyl-carrier protein] + a malonyl-[acyl-carrier protein] = a 3-oxoacyl-[acyl-carrier protein] + CO2 + an [acyl-carrier protein] (structure) [Garwin 1980]; an acyl-[acyl-carrier protein] + a malonyl-[acyl-carrier protein] = a 3-oxoacyl-[acyl-carrier protein] + CO2 + an [acyl-carrier protein] (synthaseIII/FabH: His-Asn-Cys catalytic triad) [Khandekar 2001, Price 2001]; an acyl-[acyl-carrier protein] + a malonyl-[acyl-carrier protein] = a 3-oxoacyl-[acyl-carrier protein] + CO2 + an [acyl-carrier protein] (synthaseII/FabB: His-HIs-Cys catalytic triad) [Price 2001]; an acyl-[acyl-carrier protein] + a malonyl-[acyl-carrier protein] = a 3-oxoacyl-[acyl-carrier protein] + CO2 + an [acyl-carrier protein] (mechanism and active site structure and function) [McGuire 2001]; an acyl-[acyl-carrier protein] + a malonyl-[acyl-carrier protein] = a 3-oxoacyl-[acyl-carrier protein] + CO2 + an [acyl-carrier protein] (catalytic active site residues are Cys163 and His333, the active site contains two oxyanion holes, stabilizing the thioester oxyanion of acetylated CoA and of acetylated Cys92, respectively) [Kursula 2005]; an acyl-[acyl-carrier protein] + a malonyl-[acyl-carrier protein] = a 3-oxoacyl-[acyl-carrier protein] + CO2 + an [acyl-carrier protein] (comparison of active sites in isoforms KAS I, KAS II and related enzymes, geometry and catalytic role of equivalent residues) [Dawe 2003]; an acyl-[acyl-carrier protein] + a malonyl-[acyl-carrier protein] = a 3-oxoacyl-[acyl-carrier protein] + CO2 + an [acyl-carrier protein] (beta-ketoacyl-acyl-carrier protein synthase enzyme joins short carbon units to construct fatty acyl chains by a three-step Claisen condensation reaction, the reaction starts with a trans thioesterification of the acyl primer substrate from ACP to the enzyme, subsequently, the donor substrate malonyl-ACP is decarboxylated to form a carbanion intermediate, which in the third step attacks C1 of the primer substrate giving rise to an elongated acyl chain, H298 serves as a catalytic base in the decarboxylation step, the enzyme possesses a Cys-His-His catalytic triad, Lys328 has a dual role in catalysis: its charge influences acyl transfer to the active site Cys, and the steric restraint imposed on H333, as an obligate hydrogen bond donor at Ne, is of critical importance for decarboxylation activity, active sites of the wild-type KAS I, its H298 mutants, and their acyl complexes, overview) [von Wettstein-Knowles 2006]
Natural substrates and products in Escherichia coli: acyl-[acyl-carrier protein] + malonyl-[acyl-carrier protein] -> 3-oxoacyl-[acyl-carrier protein] + CO2 + [acyl-carrier protein] (part of non-associated fatty acid synthase system of plants and prokaryotes) [Vagelos 1973, D'Agnolo 1975b]; acyl-[acyl-carrier protein] + malonyl-[acyl-carrier protein] -> 3-oxoacyl-[acyl-carrier protein] + CO2 + [acyl-carrier protein] (responsible for chain elongation during de novo fatty acid synthesis) [Vagelos 1973]; acyl-[acyl-carrier protein] + malonyl-[acyl-carrier protein] => 3-oxoacyl-[acyl-carrier protein] + CO2 + [acyl-carrier protein] (part of non-associated fatty acid synthase system of plants and prokaryotes) [Toomey 1966]; acyl-[acyl-carrier protein] + malonyl-[acyl-carrier protein] => 3-oxoacyl-[acyl-carrier protein] + CO2 + [acyl-carrier protein] (involved in biosynthesis of saturated fatty acids) [Toomey 1966]; acyl-[acyl-carrier protein] + malonyl-[acyl-carrier protein] <=> 3-oxoacyl-[acyl-carrier protein] + CO2 + [acyl-carrier protein] (part of non-associated fatty acid synthase system of plants and prokaryotes) [Alberts 1969]; acyl-[acyl-carrier protein] + malonyl-[acyl-carrier protein] <=> 3-oxoacyl-[acyl-carrier protein] + CO2 + [acyl-carrier protein] (involved in biosynthesis of saturated fatty acids) [Alberts 1969, Alberts 1972]; acyl-[acyl-carrier protein] + malonyl-[acyl-carrier protein] -> 3-oxoacyl-[acyl-carrier protein] + CO2 + [acyl-carrier protein] (involved in biosynthesis of mono-unsaturated long-chain fatty acids) [D'Agnolo 1975b]; acyl-[acyl-carrier protein] + malonyl-[acyl-carrier protein] -> 3-oxoacyl-[acyl-carrier protein] + CO2 + [acyl-carrier protein] (involved in biosynthesis of unsaturated and saturated fatty acids) [Verwoert 1995]; acyl-[acyl-carrier protein] + malonyl-[acyl-carrier protein] -> 3-oxoacyl-[acyl-carrier protein] + CO2 + [acyl-carrier protein] [Choi 2000]; cis-3-decenoyl-[acyl-carrier protein] + malonyl-[acyl-carrier protein] -> 3-oxo-cis-5-dodecenoyl-[acyl-carrier protein] + acyl-carrier protein (key step in the unsaturated fatty acid, UFA, synthesis pathway. FabB is negatively regulated by the FabR protein; product: the product is not incorporated into the complex lipids of the bacterium) [Feng 2009]; an acyl-[acyl-carrier protein] + a malonyl-[acyl-carrier protein] -> a 3-oxoacyl-[acyl-carrier protein] + CO2 + an [acyl-carrier protein] [Milligan 2019]
Substrates and products in Escherichia coli: acetyl-[acyl-carrier protein] + malonyl-[acyl-carrier protein] -> acetoacyl-[acyl-carrier protein] + CO2 + [acyl-carrier protein] [Vagelos 1973, Prescott 1972]; acyl-CoA + [acyl-carrier protein] -> acyl-[acyl-carrier protein] + CoA (catalyzes fatty acyl transfer between CoA and [acyl-carrier-protein], but no direct transfer to the enzyme as with acyl-[acyl-carrier-protein]) [Vagelos 1973]; cis-9-hexadecenoyl-[acyl-carrier protein] + malonyl-[acyl-carrier protein] -> 3-oxo-cis-11-octadecanoyl-[acyl-carrier protein] + CO2 + [acyl-carrier protein] [Vagelos 1973]; cis-mono-unsaturated acyl-[acyl-carrier protein] + malonyl-[acyl-carrier protein] -> cis-mono-unsaturated 3-oxoacyl-[acyl-carrier protein] + CO2 + [acyl-carrier protein] (not cis-vaccenoyl-[acyl-carrier-protein], i.e. cis-11-octenoyl-[acyl-carrier-protein]) [Vagelos 1973, Garwin 1980]; decanoyl-[acyl-carrier protein] + malonyl-[acyl-carrier protein] -> dodecanoyl-[acyl-carrier protein] + CO2 + [acyl-carrier protein] [Vagelos 1973]; dodecanoyl-[acyl-carrier protein] + malonyl-[acyl-carrier protein] -> 3-oxotetradecanoyl-[acyl-carrier protein] + CO2 + [acyl-carrier protein] [Vagelos 1973, Garwin 1980]; malonyl-[acyl-carrier protein] -> acetyl-[acyl-carrier protein] + CO2 (decarboxylation with 2-3% the rate of beta-ketoacyl-[acyl-carrier-protein]-synthesis) [Vagelos 1973]; saturated acyl-[acyl-carrier protein] + malonyl-[acyl-carrier protein] -> 3-oxoacyl-[acyl-carrier protein] + CO2 + [acyl-carrier protein] (substrate specificity, overview) [Vagelos 1973, Garwin 1980, Choi 2000, Khandekar 2001]; saturated acyl-[acyl-carrier protein] + malonyl-[acyl-carrier protein] -> 3-oxoacyl-[acyl-carrier protein] + CO2 + [acyl-carrier protein] (not hexadecanoyl-[acyl-carrier-protein]) [Vagelos 1973, Prescott 1972]; saturated acyl-[acyl-carrier protein] + malonyl-[acyl-carrier protein] -> 3-oxoacyl-[acyl-carrier protein] + CO2 + [acyl-carrier protein] (specific for acyl-[acyl-carrier-protein] thioesters, not acyl-CoA or acyl pantetheine thioesters) [Vagelos 1973, Prescott 1972]; tetradecanoyl-[acyl-carrier protein] + malonyl-[acyl-carrier protein] -> 3-oxohexadecanoyl-[acyl-carrier protein] + CO2 + [acyl-carrier protein] [Vagelos 1973, Garwin 1980]; cis-mono-unsaturated acyl-[acyl-carrier protein] + malonyl-[acyl-carrier protein] -> cis-mono-unsaturated 3-oxoacyl-[acyl-carrier protein] + CO2 + [acyl-carrier protein] [Prescott 1972]; acetyl-[acyl-carrier protein] + malonyl-[acyl-carrier protein] => acetoacyl-[acyl-carrier protein] + CO2 + [acyl-carrier protein] [Toomey 1966]
Substrates and products in Escherichia coli: butyryl-[acyl-carrier protein] + malonyl-[acyl-carrier protein] => beta-ketohexanoyl-[acyl-carrier protein] + CO2 + [acyl-carrier protein] [Toomey 1966]; hexanoyl-[acyl-carrier protein] + malonyl-[acyl-carrier protein] => 3-oxooctanoyl-[acyl-carrier protein] + CO2 + [acyl-carrier protein] [Toomey 1966]; octanoyl-[acyl-carrier protein] + malonyl-[acyl-carrier protein] => 3-oxodecanoyl-[acyl-carrier protein] + CO2 + [acyl-carrier protein] [Toomey 1966]; propionyl-[acyl-carrier protein] + malonyl-[acyl-carrier protein] => beta-ketopentanoyl-[acyl-carrier protein] + CO2 + [acyl-carrier protein] [Toomey 1966]; saturated acyl-[acyl-carrier protein] + malonyl-[acyl-carrier protein] => 3-oxoacyl-[acyl-carrier protein] + CO2 + [acyl-carrier protein] (substrate specificity, overview) [Toomey 1966]; acetyl-[acyl-carrier protein] + malonyl-[acyl-carrier protein] <=> acetoacyl-[acyl-carrier protein] + CO2 + [acyl-carrier protein] [Alberts 1969, D'Agnolo 1975b]; saturated acyl-[acyl-carrier protein] + malonyl-[acyl-carrier protein] <=> 3-oxoacyl-[acyl-carrier protein] + CO2 + [acyl-carrier protein] [Alberts 1969, D'Agnolo 1975a]; cis-9-hexadecenoyl-[acyl-carrier protein] + malonyl-[acyl-carrier protein] -> 3-oxo-cis-11-octadecanoyl-[acyl-carrier protein] + CO2 + [acyl-carrier protein] (poor substrate, synthase I) [Garwin 1980]; cis-9-hexadecenoyl-[acyl-carrier protein] + malonyl-[acyl-carrier protein] -> 3-oxo-cis-11-octadecanoyl-[acyl-carrier protein] + CO2 + [acyl-carrier protein] (best substrate, synthase II) [Garwin 1980]; cis-mono-unsaturated acyl-[acyl-carrier protein] + malonyl-[acyl-carrier protein] -> cis-mono-unsaturated 3-oxoacyl-[acyl-carrier protein] + CO2 + [acyl-carrier protein] (from C-10 to C-16, e.g. cis-5-decenoyl-[acyl-carrier-protein], cis-5-dodecenoyl-[acyl-carrier-protein], cis-7-tetradecenoyl-[acyl-carrier-protein], cis-9-hexenoyl-[acyl-carrier-protein], i.e. palmitoleoyl-[acyl-carrier-protein], poor substrates) [Garwin 1980, D'Agnolo 1975b]; hexadecanoyl-[acyl-carrier protein] + malonyl-[acyl-carrier protein] -> 3-oxooctadecanoyl-[acyl-carrier protein] + CO2 + [acyl-carrier protein] (i.e. palmitoyl-[acyl-carrier-protein]) [Garwin 1980]; acyl-CoA + [acyl-carrier protein] <=> acyl-[acyl-carrier protein] + CoA (tetradecanoyl-CoA and cis-9-hexadecenoyl-CoA are poor substrates) [Alberts 1972]; acyl-CoA + [acyl-carrier protein] <=> acyl-[acyl-carrier protein] + CoA (catalyzes fatty acyl transfer between CoA and [acyl-carrier-protein], but no direct transfer to the enzyme as with acyl-[acyl-carrier-protein]) [Alberts 1972]
Substrates and products in Escherichia coli: cis-9-hexadecenoyl-[acyl-carrier protein] + malonyl-[acyl-carrier protein] <=> 3-oxo-cis-11-octadecanoyl-[acyl-carrier protein] + CO2 + [acyl-carrier protein] [Alberts 1972]; cis-mono-unsaturated acyl-[acyl-carrier protein] + malonyl-[acyl-carrier protein] <=> cis-mono-unsaturated 3-oxoacyl-[acyl-carrier protein] + CO2 + [acyl-carrier protein] (not cis-vaccenoyl-[acyl-carrier-protein], i.e. cis-11-octenoyl-[acyl-carrier-protein]) [Alberts 1972]; cis-mono-unsaturated acyl-[acyl-carrier protein] + malonyl-[acyl-carrier protein] <=> cis-mono-unsaturated 3-oxoacyl-[acyl-carrier protein] + CO2 + [acyl-carrier protein] (from C-10 to C-16, e.g. cis-5-decenoyl-[acyl-carrier-protein], cis-5-dodecenoyl-[acyl-carrier-protein], cis-7-tetradecenoyl-[acyl-carrier-protein], cis-9-hexenoyl-[acyl-carrier-protein], i.e. palmitoleoyl-[acyl-carrier-protein], poor substrates) [Alberts 1972]; hexanoyl-[acyl-carrier protein] + malonyl-[acyl-carrier protein] <=> 3-oxooctanoyl-[acyl-carrier protein] + CO2 + [acyl-carrier protein] [Alberts 1972]; malonyl-[acyl-carrier protein] -> acetyl-[acyl-carrier protein] + CO2 (catalyzes malonyl-[acyl-carrier-protein] decarboxylation independent of fatty acyl-[acyl-carrier-protein]) [Alberts 1972]; enzyme also catalyzes a malonyl-CoA-CO2 exchange reaction, overview: substrates and kinetics [Alberts 1972]; saturated acyl-[acyl-carrier protein] + malonyl-[acyl-carrier protein] <=> 3-oxoacyl-[acyl-carrier protein] + CO2 + [acyl-carrier protein] (substrate specificity, overview) [Alberts 1972, D'Agnolo 1975b]; tetradecanoyl-[acyl-carrier protein] + malonyl-[acyl-carrier protein] <=> 3-oxohexadecanoyl-[acyl-carrier protein] + CO2 + [acyl-carrier protein] (poor substrate) [Alberts 1972]; hexanoyl-[acyl-carrier protein] + malonyl-[acyl-carrier protein] <=> 3-oxooctanoyl-[acyl-carrier protein] + CO2 + [acyl-carrier protein] (characterization of hexanoyl-enzyme intermediate) [D'Agnolo 1975a]; octanoyl-[acyl-carrier protein] + malonyl-[acyl-carrier protein] <=> 3-oxodecanoyl-[acyl-carrier protein] + CO2 + [acyl-carrier protein] [D'Agnolo 1975a]; cis-3-decenoyl-[acyl-carrier protein] + malonyl-[acyl-carrier protein] -> 3-oxo-cis-5-dodecenoyl-[acyl-carrier protein] + acyl-carrier protein [D'Agnolo 1975b, Feng 2009]; cis-9-hexadecenoyl-CoA + malonyl-[acyl-carrier protein] -> 3-oxo-hexadecenoyl-[acyl-carrier protein] + CO2 + CoA [D'Agnolo 1975b]; cis-9-hexadecenoyl-[acyl-carrier protein] + malonyl-[acyl-carrier protein] <=> 3-oxo-cis-11-octadecanoyl-[acyl-carrier protein] + CO2 + [acyl-carrier protein] (poor substrate, synthase I) [D'Agnolo 1975b]
Substrates and products in Escherichia coli: cis-9-hexadecenoyl-[acyl-carrier protein] + malonyl-[acyl-carrier protein] <=> 3-oxo-cis-11-octadecanoyl-[acyl-carrier protein] + CO2 + [acyl-carrier protein] (best substrate, synthase II) [D'Agnolo 1975b]; synthase I and II have nearly the same substrate specificity [D'Agnolo 1975b]; saturated acyl-[acyl-carrier protein] + malonyl-[acyl-carrier protein] -> 3-oxoacyl-[acyl-carrier protein] + CO2 + [acyl-carrier protein] (fatty acid composition of Brassica napus wild-type and transgenic plants overexpressing the E. coli synthase III) [Verwoert 1995]; acetyl-CoA + malonyl-[acyl-carrier protein] -> acetoacyl-[acyl-carrier protein] + CO2 + CoA [Khandekar 2001]; saturated acyl-[acyl-carrier protein] + malonyl-[acyl-carrier protein] -> 3-oxoacyl-[acyl-carrier protein] + CO2 + [acyl-carrier protein] [Price 2001, McGuire 2001]; malonyl-[acyl-carrier protein] -> acetyl-[acyl-carrier protein] + CO2 (wild-type synthase I and mutants C163A and C163S) [McGuire 2001]; tetradecanoyl-[acyl-carrier protein] + malonyl-[acyl-carrier protein] -> 3-oxohexadecanoyl-[acyl-carrier protein] + CO2 + [acyl-carrier protein] (synthase I) [McGuire 2001]; Malonyl-CoA -> Acetyl-CoA + CO2 (decarboxylation reaction) [von Wettstein-Knowles 2006]; enzyme active site structure of wild-type and mutants with or without bound C12 or C8, overview [von Wettstein-Knowles 2006]; malonyl-ACP + lauroyl-ACP -> ? [Borgaro 2011]; malonyl-ACP + lauroyl-CoA -> ? [Borgaro 2011]; malonyl-CoA + lauroyl-ACP -> ? [Borgaro 2011]; malonyl-phosphopantetheine-14-mer + lauroyl-ACP -> ? [Borgaro 2011]; malonyl-phosphopantetheine-16-mer + lauroyl-ACP -> ? [Borgaro 2011]; malonyl-phosphopantetheine-8-mer + lauroyl-ACP -> ? [Borgaro 2011]
Activators (+) in Escherichia coli: 2-mercaptoethanol (activation) [Vagelos 1973, Prescott 1972, Toomey 1966]; dithiothreitol (activation) [Vagelos 1973, Alberts 1969, Garwin 1980]; EDTA (activation) [Vagelos 1973, Garwin 1980]; phosphate (activation, 0.2 M) [Prescott 1972]; 2-mercaptoethanol (required in high concentration, 0.5 M) [Alberts 1969]; dithiothreitol (can replace 2-mercaptoethanol) [Alberts 1969]; EDTA (7 mM, stimulates) [Alberts 1969]; dithiothreitol (required) [Garwin 1980, D'Agnolo 1975a]; 2-mercaptoethanol (required) [D'Agnolo 1975a]
Inhibitors (-) in Escherichia coli: iodoacetamide (no inhibition of malonyl-[acyl-carrier-protein]-decarboxylation) [Vagelos 1973]; N-ethylmaleimide (no inhibition of malonyl-[acyl-carrier-protein]-decarboxylation) [Vagelos 1973]; iodoacetamide [Prescott 1972]; N-ethylmaleimide [Prescott 1972]; acetyl-CoA [Toomey 1966]; acyl-CoA (at high concentrations) [Toomey 1966]; iodoacetamide (acyl-[acyl-carrier-protein]-derivatives, e.g. acetyl-[acyl-carrier-protein], hexanoyl-CoA, octanoyl-CoA, decanoyl-CoA protect) [Toomey 1966, Alberts 1972]; N-ethylmaleimide (acyl-[acyl-carrier-protein]-derivatives protect) [Toomey 1966]; iodoacetamide (after incubation with 2-mercaptethanol) [Alberts 1969]; N-ethylmaleimide (after incubation with 2-mercaptoethanol) [Alberts 1969]; Urea (about 50% inhibition at 1 M, complete inactivation at 4 M) [D'Agnolo 1975a]; iodoacetamide (acyl-[acyl-carrier-protein]-derivatives, e.g. acetyl-[acyl-carrier-protein], hexanoyl-CoA, octanoyl-CoA, decanoyl-CoA protect; synthase I and II) [D'Agnolo 1975b]; cerulenin [Khandekar 2001]; SB418011 [Khandekar 2001]; thiolactomycin (synthase III) [Khandekar 2001]; cerulenin (analysis of the binding mechanism, mimicks the condensation transition state; FabB: inhibition is irreversible) [Price 2001]; thiolactomycin (analysis of the binding mechanism, mimics malonyl-[acyl-carrier-protein]; FabB: inhibition is reversible, competitive) [Price 2001]; [Acyl-carrier-protein] (wild-type synthase I and mutants, not mutants C163S and K328A, overview) [McGuire 2001]; cerulenin (forms two hydrogen bonding interactions with H333 and backbone amide hydrogen of G391 and a hydrophobic interaction with M197, F229, and F231) [Lee 2011]; inhibitor screening of 250000 synthetic compounds, enzyme-inhibitor binding study by NMR spectroscopy, three-dimensional structure of ecKAS I with inhibitors, overview. No or poor inhibition by 2-(2-methylanilino)-N'-[(E)-(6-methylpyridin-2-yl)methylidene]propanehydrazide, (5Z)-5-([4-[(propan-2-yl)oxy]phenyl]methylidene)-3-(prop-2-en-1-yl)-1,3-thiazolidine-2,4-dione, 1-[2-[4-(2-ethoxyethyl)piperazin-1-yl]-2-oxoethyl]pyrrolidin-2-one, 2-(hexylcarbamoyl)cyclohexane-1-carboxylic acid, 2-[(4-methylbenzene-1-sulfonyl)methyl]prop-2-enamide, 2-([(E)-[(3-nitrophenyl)methylidene]amino]oxy)propanoic acid, 2-[4-(furan-2-yl)phenoxy]-2-methylpropanoic acid, and N-(3-pyridinyl) hexanamide, the latter is though active against Staphylococcus aureus and Enterococcus faecalis [Lee 2011]; N-(3-pyridinyl)-hexanamide (result of an in silicio screening, antimicrobial activity, binding to beta-ketoacyl-[acyl-carrier-protein] synthase I characterized by saturation-transfer difference NMR spectroscopy) [Lee 2011]
Inhibitors (-) in Escherichia coli: thiolactomycin (forms a hydrogen bonding with H333 and a hydrophobic interaction of Phe229 and Thr300 with ecKAS I) [Lee 2011]; 3,6-dihydroxyflavone [Sabbagh 2015]; baicalein [Sabbagh 2015]; cerulenin (irreversible inhibitor of beta-ketoacyl-ACP synthases I and II but is not a selective anti-bacterial because it is also a potent inhibitor of the condensation reaction catalyzed by the mammalian multifunctional (type I) fatty-acidsynthase) [Sabbagh 2015]; daidzein [Sabbagh 2015]; eriodictyol [Sabbagh 2015]; fisetin [Sabbagh 2015]; genistein (5,7-dihydroxy-3-(4-hydroxyphenyl)chromen-4-one) [Sabbagh 2015]; homoeriodictyol [Sabbagh 2015]; isorhamnetin (3,5,7-trihydroxy-2-(4-hydroxy-3-methoxyphenyl)chromen-4-one) [Sabbagh 2015]; luteolin [Sabbagh 2015]; screening of 50 flavonoids for inhibition potency against the enzyme, in silico molecular docking study, overview. Only genistein and isorhamnetin show inhibition as well as drug likeliness and bioavailability obeying the Lipinski's guidelines of five. No or poor effects by daidzein, luteolin, herbacetin, petunidin, herbacetin, malvidin, casticin, pinocembrin, kaempferol, butin, 7,3',4',5'-tetramethoxyflavanone, sternbin, galangin, dihydrooroxylin, naringenin, hispidulin, prunetin, 3,6-dihydroxyflavone, tricin, hesperetin, dihydroechioidinin 5,7-dihydroxytrimethoxyflavanone, liquiritigenin, diosmetin, isosakuranetin, dihydrowogonin, syringetin, chrysin, cajanin, naringenin trimethyl ether, pectolinarigenin, 3',4',5',5,7-pentamethoxyflavanone, glycitein, tectorigenin, 4'-hydroxy-5,6,7-trimethoxyflavanone, naringenin 5-methyl ether, 6,2',4'-trimethoxyflavanone, naringenin 7,4'-dimethyl ether, 7-hydroxyflavanone, 5,7-dihydroxyisoflavone, onysilin, and biochanin A [Sabbagh 2015]; steppogenin [Sabbagh 2015]; tamarixetin [Sabbagh 2015]; thiolactomicin (thiolactomycin is an inhibitor of KAS I and inhibits bacterial cell growth through inhibition of the beta-ketoacyl-ACP synthase activity of type II fatty acids ynthases) [Sabbagh 2015]
KM in Escherichia coli: 0.019 mM for acetyl-[acyl-carrier protein] (pH 7.0) [Alberts 1969]; 0.025 mM for malonyl-[acyl-carrier protein] (pH 7.0) [Alberts 1969]; kinetic data of synthase I and II at different temperatures with various substrates [Garwin 1980]; 0.04 mM for acetyl-[acyl-carrier protein] (acyl-carrier-protein, fatty acyl transfer between tetradecanoyl-CoA and acyl-carrier-protein) [Alberts 1972]; 0.012 mM for cis-3-decenoyl-[acyl-carrier protein] (synthase I) [D'Agnolo 1975b]; 0.014 mM for cis-3-decenoyl-[acyl-carrier protein] (synthase II) [D'Agnolo 1975b]; 0.017 mM for cis-9-hexadecenoyl-[acyl-carrier protein] (synthase II) [D'Agnolo 1975b]; 0.031 mM for acetyl-[acyl-carrier protein] (synthase I) [D'Agnolo 1975b]; 0.04 mM for acetyl-[acyl-carrier protein] (synthase II) [D'Agnolo 1975b]; 0.138 mM for cis-9-hexadecenoyl-[acyl-carrier protein] (synthase I) [D'Agnolo 1975b]; 0.0032 mM for lauroyl-ACP (wild type protein, acceptor malonyl-ACP, 0.01 mM malonyl-ACP, pH 6.5, 25°C) [Borgaro 2011]; 0.0039 mM for lauroyl-ACP (wild type protein, acceptor malonyl-CoA, 0.2 mM malonyl-CoA, pH 6.5, 25°C) [Borgaro 2011]; 0.0067 mM for lauroyl-ACP (K151Q mutant protein, acceptor malonyl-CoA, 0.2 mM malonyl-CoA, pH 6.5, 25°C) [Borgaro 2011]; 0.0115 mM for malonyl-ACP (wild type protein, donor lauroyl-ACP, 0.01 mM lauroyl-ACP, pH 6.5, 25°C) [Borgaro 2011]; 0.0142 mM for malonyl-phosphopantetheine-8-mer (wild type protein, donor lauroyl-ACP, 0.01 mM lauroyl-ACP, pH 6.5, 25°C) [Borgaro 2011]; 0.0158 mM for malonyl-phosphopantetheine-14-mer (wild type protein, donor lauroyl-ACP, 0.01 mM lauroyl-ACP, pH 6.5, 25°C) [Borgaro 2011]; 0.029 mM for malonyl-phosphopantetheine-16-mer (wild type protein, donor lauroyl-ACP, 0.01 mM lauroyl-ACP, pH 6.5, 25°C) [Borgaro 2011]; 0.05 mM for lauroyl-ACP (R62Q mutant protein, acceptor malonyl-CoA, 0.2 mM malonyl-CoA, pH 6.5, 25°C) [Borgaro 2011]; 0.056 mM for lauroyl-ACP (R66Q mutant protein, acceptor malonyl-CoA, 0.2 mM malonyl-CoA, pH 6.5, 25°C) [Borgaro 2011]; 0.0586 mM for lauroyl-CoA (wild type protein, acceptor malonyl-ACP, 0.01 mM malonyl-ACP, pH 6.5, 25°C) [Borgaro 2011]; 0.06 mM for lauroyl-ACP (K63Q mutant protein, acceptor malonyl-CoA, 0.2 mM malonyl-CoA, pH 6.5, 25°C) [Borgaro 2011]; 0.153 mM for malonyl-CoA (wild type protein, donor lauroyl-ACP, 0.01 mM lauroyl-ACP, pH 6.5, 25°C) [Borgaro 2011]
kcat in Escherichia coli: 0.011 s-1 for malonyl-ACP (wild type protein, donor lauroyl-ACP, 0.01 mM lauroyl-ACP, pH 6.5, 25°C) [Borgaro 2011]; 0.018 s-1 for malonyl-phosphopantetheine-8-mer (wild type protein, donor lauroyl-ACP, 0.01 mM lauroyl-ACP, pH 6.5, 25°C) [Borgaro 2011]; 0.025 s-1 for lauroyl-ACP (K151Q mutant protein, acceptor malonyl-CoA, 0.2 mM malonyl-CoA, pH 6.5, 25°C) [Borgaro 2011]; 0.033 s-1 for lauroyl-ACP (wild type protein, acceptor malonyl-CoA, 0.2 mM malonyl-CoA, pH 6.5, 25°C) [Borgaro 2011]; 0.04 s-1 for malonyl-phosphopantetheine-14-mer (wild type protein, donor lauroyl-ACP, 0.01 mM lauroyl-ACP, pH 6.5, 25°C) [Borgaro 2011]; 0.053 s-1 for lauroyl-ACP (R66Q mutant protein, acceptor malonyl-CoA, 0.2 mM malonyl-CoA, pH 6.5, 25°C) [Borgaro 2011]; 0.057 s-1 for lauroyl-ACP (wild type protein, acceptor malonyl-ACP, 0.01 mM malonyl-ACP, pH 6.5, 25°C) [Borgaro 2011]; 0.073 s-1 for lauroyl-CoA (wild type protein, acceptor malonyl-ACP, 0.01 mM malonyl-ACP, pH 6.5, 25°C) [Borgaro 2011]; 0.077 s-1 for lauroyl-ACP (R62Q mutant protein, acceptor malonyl-CoA, 0.2 mM malonyl-CoA, pH 6.5, 25°C) [Borgaro 2011]; 0.083 s-1 for lauroyl-ACP (K63Q mutant protein, acceptor malonyl-CoA, 0.2 mM malonyl-CoA, pH 6.5, 25°C) [Borgaro 2011]; 0.11 s-1 for malonyl-phosphopantetheine-16-mer (wild type protein, donor lauroyl-ACP, 0.01 mM lauroyl-ACP, pH 6.5, 25°C) [Borgaro 2011]; 0.12 s-1 for malonyl-CoA (wild type protein, donor lauroyl-ACP, 0.01 mM lauroyl-ACP, pH 6.5, 25°C) [Borgaro 2011]
kcat/KM in Escherichia coli: 0.78 mM-1 s-1 for malonyl-CoA (wild type protein, donor lauroyl-ACP, 0.01 mM lauroyl-ACP, pH 6.5, 25°C) [Borgaro 2011]; 0.83 mM-1 s-1 for lauroyl-ACP (R66Q mutant protein, acceptor malonyl-CoA, 0.2 mM malonyl-CoA, pH 6.5, 25°C) [Borgaro 2011]; 1.2 mM-1 s-1 for lauroyl-ACP (K63Q mutant protein, acceptor malonyl-CoA, 0.2 mM malonyl-CoA, pH 6.5, 25°C) [Borgaro 2011]; 1.27 mM-1 s-1 for lauroyl-CoA (wild type protein, acceptor malonyl-ACP, 0.01 mM malonyl-ACP, pH 6.5, 25°C) [Borgaro 2011]; 1.3 mM-1 s-1 for malonyl-phosphopantetheine-8-mer (wild type protein, donor lauroyl-ACP, 0.01 mM lauroyl-ACP, pH 6.5, 25°C) [Borgaro 2011]; 1.5 mM-1 s-1 for lauroyl-ACP (R62Q mutant protein, acceptor malonyl-CoA, 0.2 mM malonyl-CoA, pH 6.5, 25°C) [Borgaro 2011]; 3 mM-1 s-1 for malonyl-phosphopantetheine-14-mer (wild type protein, donor lauroyl-ACP, 0.01 mM lauroyl-ACP, pH 6.5, 25°C) [Borgaro 2011]; 3.7 mM-1 s-1 for lauroyl-ACP (K151Q mutant protein, acceptor malonyl-CoA, 0.2 mM malonyl-CoA, pH 6.5, 25°C) [Borgaro 2011]; 3.8 mM-1 s-1 for malonyl-phosphopantetheine-16-mer (wild type protein, donor lauroyl-ACP, 0.01 mM lauroyl-ACP, pH 6.5, 25°C) [Borgaro 2011]; 8.3 mM-1 s-1 for lauroyl-ACP (wild type protein, acceptor malonyl-CoA, 0.2 mM malonyl-CoA, pH 6.5, 25°C) [Borgaro 2011]; 10 mM-1 s-1 for malonyl-ACP (wild type protein, donor lauroyl-ACP, 0.01 mM lauroyl-ACP, pH 6.5, 25°C) [Borgaro 2011]; 18.3 mM-1 s-1 for lauroyl-ACP (wild type protein, acceptor malonyl-ACP, 0.01 mM malonyl-ACP, pH 6.5, 25°C) [Borgaro 2011]
Specific activity in Escherichia coli: 14 µmol/min/mg [Vagelos 1973]; 0.403 µmol/min/mg (purified enzyme) [Toomey 1966]; 3.81 µmol/min/mg (purified enzyme) [Alberts 1969]; 5.5 µmol/min/mg (synthase I) [Garwin 1980]; 6.3 µmol/min/mg (synthase II) [Garwin 1980]; 9.7 µmol/min/mg [Alberts 1972]; 7.5 µmol/min/mg (purified synthase II) [D'Agnolo 1975b]; 9 µmol/min/mg (purified synthase I) [D'Agnolo 1975b]; wild-type and transgenic Brassica napus plants, expressing the E. coli synthase III [Verwoert 1995]; transfer of [3H]myristate from ACP to wild-type and Lys328 mutant KAS I [von Wettstein-Knowles 2006]
Function in Escherichia coli: metabolism (FabB catalyzes the elongation of cis-3-decenoyl-ACP produced by FabA to generate the first 12-carbon cis-unsaturated fatty acid intermediate, 3-oxo-cis-5-decenoyl-ACP, which is converted to cis-5-dodecenoyl-ACP. FabB is essential in the unsaturated fatty acid, UFA, synthesis pathway, strains lacking FabB are UFA auxotroph, overview. FabB cannot be substituted by FabF) [Feng 2009]; metabolism (beta-ketoacyl acyl carrier protein synthase I is involved in the elongation of unsaturated fatty acids in bacterial fatty acid synthesis) [Lee 2011]
Localisation in Escherichia coli: cytosol [Prescott 1972]
Variants in Escherichia coli: transformation of Brassica napus via Agrobacterium tumefaciens infection with binary vector overexpressing Escherichia coli fabH gene, targeted expression in cytoplasm and plastids is seed specific, modified fatty acid profile of seed oil [Verwoert 1995]; C163A (synthase I, site-directed mutagenesis, active site mutant, no activity, but decarboxylates malonyl-[acyl-carrier-protein]) [McGuire 2001]; C163S (synthase I, site-directed mutagenesis, active site mutant, increased activity, decarboxylates malonyl-[acyl-carrier-protein]) [McGuire 2001]; D306A (synthase I, site-directed mutagenesis, active site mutant, increased activity) [McGuire 2001]; E309A (synthase I, site-directed mutagenesis, active site mutant, reduced activity) [McGuire 2001]; H298A (synthase I, site-directed mutagenesis, active site mutant, reduced activity) [McGuire 2001]; H333A (synthase I, site-directed mutagenesis, active site mutant, increased activity) [McGuire 2001]; K328A (synthase I, site-directed mutagenesis, active site mutant, reduced activity) [McGuire 2001]; H298E (site-directed mutagenesis, the mutant is decarboxylation deficient, residual decarboxylase activity in the range of pH 6.08.0, crystal structure determination with the mutant enzyme free or bound to C12, comparison to the wild-type enzyme structure) [von Wettstein-Knowles 2006]; H298Q (site-directed mutagenesis, the mutant is completely decarboxylation deficient, crystal structure determination with the mutant enzyme free or bound to C12, comparison to the wild-type enzyme structure) [von Wettstein-Knowles 2006]; K328A (site-directed mutagenesis, the mutant is completely decarboxylation deficient, crystal structure determination with the mutant enzyme free or bound to C12, comparison to the wild-type enzyme structure) [von Wettstein-Knowles 2006]; K328E (site-directed mutagenesis, the mutant is almost completely decarboxylation deficient) [von Wettstein-Knowles 2006]; K328F (site-directed mutagenesis, the mutant is completely decarboxylation deficient) [von Wettstein-Knowles 2006]; K328H (site-directed mutagenesis, the mutant is completely decarboxylation deficient) [von Wettstein-Knowles 2006]; K328I (site-directed mutagenesis, the mutant is almost completely decarboxylation deficient) [von Wettstein-Knowles 2006]; K328R (site-directed mutagenesis, the mutant is almost completely decarboxylation deficient, crystal structure determination with the free mutant enzyme, comparison to the wild-type enzyme structure) [von Wettstein-Knowles 2006]
Variants in Escherichia coli: introduction of temperature-sensitive mutation in fabB into strain K27 by phage P1-mediated transduction using closely linked Tn10 insertion as selectable marker. A fabB mutant strain accumulates less cis-5-dodecenoic acid than the parental wild-type strain. The wild-type strain also accumulates 2.7fold more cis-7-tetradecenoate than the fabB(Ts) strain. The combination of null mutations in fadD and fabA or fabB is synthetically lethal even in the presence of oleic acid supplementation. A temperature-sensitive mutation is used rather than null mutations because a strain having fabB null mutation has an obligate requirement for an unsaturated fatty acid and FabD is required for uptake of the supplement [Feng 2009]; K151Q (conserved between FabB, FabF and KasA, proposed to be important for ACP recognition) [Borgaro 2011]; K63Q (conserved between FabB, FabF and KasA, proposed to be important for ACP recognition) [Borgaro 2011]; R62Q (conserved between FabB, FabF and KasA, proposed to be important for ACP recognition) [Borgaro 2011]; R66Q (conserved between FabB, FabF and KasA, proposed to be important for ACP recognition) [Borgaro 2011]
Subunits in Escherichia coli: dimer (2 * 35000, SDS-PAGE) [Vagelos 1973]; dimer (2 * 37000, gel filtration after 6 M guanidinium chloride treatment) [Vagelos 1973]; vertebrates, yeast and Mycobacteria fatty acid synthetases contain all individual activities on one or two multifunctional polypeptide chains, plant, Escherichia coli and other prokaryotic fatty acid synthases are non-associated systems of individual enzymes [Vagelos 1973, Prescott 1972]; dimer (2 * 34000, SDS-PAGE) [Prescott 1972]; dimer (2 * 43000-44000, synthase I, SDS-PAGE) [Garwin 1980]; dimer (2 * 44000-45000, synthase II, SDS-PAGE) [Garwin 1980]; synthase I mutants [McGuire 2001]; comparison of crystal structures of the active sites of Escherichia coli KAS I with human cytosolic acetoacetyl-CoA thiolase and bacterial thiolase, active sites with four highly conserved loop structures, overview [Kursula 2005]; comparison of active sites in isoforms KAS I, KAS II and related enzymes [Dawe 2003]; analysis of wild-type and mutant active sites with bound substrates at different pH, overview [von Wettstein-Knowles 2006]

References:
[Vagelos 1973] Vagelos, R.P. Acyl group transfer (acyl carrier protein) (1973), The Enzymes, 3rd Ed. (Boyer, P. D. , ed. ), 8, 155-199.
[Prescott 1972] Prescott, D.J.; Vagelos, P.R. Acyl carrier protein (1972), Adv. Enzymol. Relat. Areas Mol. Biol., 36, 269-311.
[Toomey 1966] Toomey, R.E.; Wakil, S.J. Studies on the mechanism of fatty acid synthesis. XVI. Preparation and general properties of acyl-malonyl acyl carrier protein-condensing enzyme from Escherichia coli (1966), J. Biol. Chem., 241, 1159-1165.
[Alberts 1969] Alberts, A.W.; Majerus, P.W.; Vagelos, P.R. beta-Ketoacyl acyl carrier protein synthase (1969), Methods Enzymol., 14, 57-60.
[Garwin 1980] Garwin, J.L.; Klages, A.L.; Cronan, J.E. Structural, enzymatic, and genetic studies of beta-ketoacyl-acyl carrier protein synthases I and II of Escherichia coli (1980), J. Biol. Chem., 255, 11949-11956.
[Alberts 1972] Alberts, A.W.; Bell, R.M.; Vagelos, P.R. Acyl carrier protein. XV. Studies of beta-ketoacyl-acyl carrier protein synthetase (1972), J. Biol. Chem., 247, 3190-3198.
[D'Agnolo 1975a] D'Agnolo, G.; Rosenfeld, I.S.; Vagelos, P.R. beta-Ketoacyl-acyl carrier protein synthetase. Characterization of the acyl-enzyme intermediate (1975), J. Biol. Chem., 250, 5283-5288.
[D'Agnolo 1975b] D'Agnolo, G.; Rosenfeld, I.S.; Vagelos, P.R. Multiple forms of beta-ketoacyl-acyl carrier protein synthetase in Escherichia coli (1975), J. Biol. Chem., 250, 5289-5294.
[Verwoert 1995] Verwoert, I.I.G.S.; van der Linden, K.H.; Walsh, M.C.; Nijkamp, H.J.J.; Stuitje, A.R. Modification of Brassica napus seed oil by expression of the Escherichia coli fabH gene, encoding 3-ketoacyl-acyl carrier protein synthase III (1995), Plant Mol. Biol., 27, 875-886.
[Choi 2000] Choi, K.H.; Heath, R.J.; Rock, C.O. beta-ketoacyl-acyl carrier protein synthase III (FabH) is a determining factor in branched-chain fatty acid biosynthesis (2000), J. Bacteriol., 182, 365-370.
[Khandekar 2001] Khandekar, S.S.; Gentry, D.R.; Van Aller, G.S.; Warren, P.; Xiang, H.; Silverman, C.; Doyle, M.L.; Chambers, P.A.; Konstantinidis, A.K.; Brandt, M.; Daines, R.A.; Lonsdale, J.T. Identification, substrate specificity, and inhibition of the Streptococcus pneumoniae beta-ketoacyl-acyl carrier protein synthase III (FabH) (2001), J. Biol. Chem., 276, 30024-30030.
[Price 2001] Price, A.C.; Choi, K.H.; Heath, R.J.; Li, Z.; White, S.W.; Rock, C.O. Inhibition of beta-ketoacyl-acyl carrier protein synthases by thiolactomycin and cerulenin. Structure and mechanism (2001), J. Biol. Chem., 276, 6551-6559.
[McGuire 2001] McGuire, K.A.; Siggaard-Andersen, M.; Bangera, M.G.; Olsen, J.G.; von Wettstein-Knowles, P. beta-Ketoacyl-[acyl carrier protein] synthase I of Escherichia coli: aspects of the condensation mechanism revealed by analyses of mutations in the active site pocket (2001), Biochemistry, 40, 9836-9845.
[Kursula 2005] Kursula, P.; Sikkilae, H.; Fukao, T.; Kondo, N.; Wierenga, R.K. High resolution crystal structures of human cytosolic thiolase (CT): A comparison of the active sites of human CT, bacterial thiolase, and bacterial KAS I (2005), J. Mol. Biol., 347, 189-201.
[Dawe 2003] Dawe, J.H.; Porter, C.T.; Thornton, J.M.; Tabor, A.B. A template search reveals mechanistic similarities and differences in beta-ketoacyl synthases (KAS) and related enzymes (2003), Proteins, 52, 427-435.
[von Wettstein-Knowles 2006] von Wettstein-Knowles, P.; Olsen, J.G.; McGuire, K.A.; Henriksen, A. Fatty acid synthesis. Role of active site histidines and lysine in Cys-His-His-type beta-ketoacyl-acyl carrier protein synthases (2006), FEBS J., 273, 695-710.
[Feng 2009] Feng, Y.; Cronan, J.E. Escherichia coli unsaturated fatty acid synthesis: complex transcription of the fabA gene and in vivo identification of the essential reaction catalyzed by FabB (2009), J. Biol. Chem., 284, 29526-29535.
[Borgaro 2011] Borgaro, J.; Chang, A.; MacHutta, C.; Zhang, X.; Tonge, P. Substrate recognition by beta-ketoacyl-ACP synthases (2011), Biochemistry, 50, 10678-10686.
[Lee 2011] Lee, J.; Jeong, K.; Lee, J.; Kang, D.; Kim, Y. In silico screening of a novel inhibitor of beta-ketoacyl acyl carrier protein synthase i (2011), Bull. Korean Chem. Soc., 32, 1645-1649.
[Sabbagh 2015] Sabbagh, G.; Berakdar, N. Docking studies of flavonoid compounds as inhibitors of beta-ketoacyl acyl carrier protein synthase I (Kas I) of Escherichia coli (2015), J. Mol. Graph. Model., 61, 214-223.
[Milligan 2019] Milligan, J.C.; Lee, D.J.; Jackson, D.R.; Schaub, A.J.; Beld, J.; Barajas, J.F.; Hale, J.J.; Luo, R.; Burkart, M.D.; Tsai, S.C. Molecular basis for interactions between an acyl carrier protein and a ketosynthase (2019), Nat. Chem. Biol., 15, 669-671 .